TBX19 (Homo sapiens): relations recorded in Comparative Toxicogenomics Database
Pathway Commons computed the links between genes from records about chemicals. Many just mean that two genes share a chemical or a treatment in the cited papers.

TBX19 catalyses a step that precedes the step catalysed by ABCB1 [PMID 15290871, 16390921, 22464980]; AGT [PMID 16390921, 22100847, 28235592]; IFNB1 [PMID 16390921, 23507702]; IGF2 [PMID 16390921, 23507702]; NPPA [PMID 2434734, 2931268, 16390921]; POMC [PMID 1321309, 11082157, 15019247, 16390921, 21466817, 22100847].
TBX19 changes the state of AR [PMID 11956172, 12676605, 16390921]; CCNE1 [PMID 16390921, 23624423]; CSF2 [PMID 10460758, 16390921]; CXCL8 [PMID 16390921, 29935159]; ESR1 [PMID 9048584, 11162928, 11518614, 12127041, 12598185, 12676605 and 6 more]; ESR2 [PMID 8650195, 9751507, 11518614, 12547825, 16390921, 16728493 and 2 more]; HSD11B2 [PMID 16390921, 22273746]; HSD3B1 [PMID 16390921, 25526675]; IFNG [PMID 15663561, 16390921]; IL10 [PMID 16390921, 29777833]; IL2 [PMID 16390921, 29777833]; IL5 [PMID 15663561, 16390921]; IL6 [PMID 16255036, 16390921]; KLK1 [PMID 7473517, 16390921]; NR1I2 [PMID 16390921, 33049310]; NR3C1 [PMID 11956172, 15362971, 15705660, 15761029, 15883974, 16390921 and 3 more]; SERPINB1 [PMID 16390921, 25447644]; SHBG [PMID 16390921, 25349334]; TNF [PMID 16390921, 29777833].
TBX19 controls production of cortisol [PMID 16390921]; estriol [PMID 16390921].
TBX19 has its expression controlled by INS [PMID 28628672].
TBX19 is affected by 3-isobutyl-1-methyl-7H-xanthine [PMID 28628672]; aristolochic acid A [PMID 33212167]; benzo[a]pyrene [PMID 27901495, 30157460]; bisphenol F [PMID 28628672]; cisplatin [PMID 27392435]; cyclosporin A [PMID 25562108, 27989131]; dexamethasone [PMID 28628672]; fonofos [PMID 22847954]; indometacin [PMID 28628672]; parathion [PMID 22847954]; sodium arsenite [PMID 34032870]; terbufos [PMID 22847954].